A pathway in Homo sapiens.

How the pathway is wired (the order is not curated; it follows the arrows of the diagram):
1. Xenobiotic substrate -> Substrate-O-R (catalysed by Flavin monooxygenase, CYP450)
2. Xenobiotic substrate -> Substrate-SH:Substrate-NH2:Substrate-OH complex (catalysed by CYP450)
3. Substrate-O-R -> Substrate=O (catalysed by Aldo-keto reductase)
4. Substrate=O -> Substrate-SG (catalysed by Glutathione transferase)
5. Substrate-SH:Substrate-NH2:Substrate-OH complex -> Substrate-Aa (catalysed by Amino acid acyltransferase)
6. Substrate-SH:Substrate-NH2:Substrate-OH complex -> Substrate-SO3H (catalysed by Sulfotransferase)
7. Substrate-SH:Substrate-NH2:Substrate-OH complex -> Substrate-Ac (catalysed by N-acetyltransferase)
8. Substrate-SH:Substrate-NH2:Substrate-OH complex -> Substrate-Gl (catalysed by Glucuronosyltransferase)
9. Substrate-SH:Substrate-NH2:Substrate-OH complex -> Substrate-CH3 (catalysed by Methyltransferase)

Also drawn, without a connecting line: NAT12 (NAA30):NAT1:NAT2:NAT6 (NAA80):NAT14:NAT5 (NAA20):NAT10:NAT9:NAT8L (ASPNAT):NAT13 (NAA50):NAT11 (NAA40):NAT8 complex; CYP4B1:CYP39A1:CYP27A1:CYP2D6:CYP2U1:CYP4F3:CYP4X1:CYP2A7:CYP4F22:CYP2B6:CYP2C19:CYP24A1:CYP4F12:CYP27C1:CYP2A6:CYP46A1:CYP2C9:CYP4V2:CYP11B1:CYP2C18:CYP4F11:CYP1A2:CYP1B1:CYP20A1:CYP2S1:CYP19A1:CYP21A2:CYP26C1:CYP27B1:CYP26B1:CYP2W1:CYP3A7:CYP7A1:CYP4F2:CYP2F1:CYP8B1:CYP1A1:CYP11B2:CYP4Z1:CYP7B1:CYP11A1:CYP2C8:CYP2R1:CYP4F8:CYP3A4:CYP26A1:CYP2E1:CYP17A1:CYP3A43:CYP3A5:CYP2J2:CYP2A13:CYP51A1 complex; GPX1:GPX2:GPX3:GPX4:GPX5 complex; FMO5:FMO3:FMO1:FMO2:FMO4 complex; GLYAT:BAAT:GLYATL1:GLYATL2 complex; UGT1A5:UGT1A4:UGT1A7:UGT1A10:UGT2B4:UGT1A9:UGT1A1:UGT2B7:UGT2A2:UGT2B15:UGT2B11:UGT2A1:UGT2A3:UGT1A6:UGT2B28:UGT2B17:UGT1A8 (UGT1A6):UGT1A3 complex; TPMT:HNMT:INMT:NNMT:COMT complex; EPHX1:EPHX2 complex; GSTA5:GSTA4:GSTT2:MGST2:GSTA1:GSTM4:GSTO1:GSTT1:GSTM2:GSTZ1:GSTK1:GSTM5:GSTCD:GSTM1:GSTA3:MGST1:GSTA2:GSTP1:MGST3:GSTO2:GSTM3:GSTT2B complex; AKR7A2:AKR1C2:AKR1B1:AKR7A3:AKR1A1:AKR1C3:AKR1C4:AKR1C1:KCNAB1:KCNAB3:KCNAB2:AKR1B10:AKR1D1 complex; NDST4:SULT1C2 (SULT1C4):NDST2:NDST3:HS6ST1:HS3ST1:HS3ST3A1:CHST7:CHST1:CHST3:SULT1B1:SULT1C4:HS3ST2:SULT1E1:SULT2A1:HS6ST2:CHST11:CHST9:SULT1C3:GAL3ST4:CHST2:GAL3ST1:HS3ST5:GAL3ST3:HS2ST1:SULT4A1:HS6ST3:NDST1:CHST13:CHST10:SULT1C1 (SULT1C2):SULT1A2:HS3ST4:HS3ST3B1:SULT2B1:CHST5:SULT1A1:CHST14:SULT6B1:HS3ST6:CHST4:SULT1A4:SULT1A3 (SLX1A-SULT1A3):CHST6:GAL3ST2:CHST8:CHST12 complex; GSS; GSR

Members (186): GSTA5, CYP4B1, NDST4, GSTA4, AKR7A2, NAA30, NAT1, SULT1C4, UGT1A5, NAT2, UGT1A4, CYP39A1, CYP27A1, CYP2D6, NDST2, CYP2U1, FMO5, NDST3, HS6ST1, GSTT2, UGT1A7, CYP4F3, AKR1C2, CYP4X1, HS3ST1, MGST2, HS3ST3A1, CYP2A7, CYP4F22, GPX1, CHST7, TPMT, GLYAT, HNMT, BAAT, FMO3, CYP2B6, CYP2C19, CHST1, GSTA1, CYP24A1, CHST3, UGT1A10, CYP4F12, UGT2B4, SULT1B1, UGT1A9, CYP27C1, CYP2A6, CYP46A1, CYP2C9, CYP4V2, NAA80, GSTM4, GPX2, CYP11B1, CYP2C18, CYP4F11, GLYATL1, UGT1A1, CYP1A2, AKR1B1, HS3ST2, NAT14, GPX3, CYP1B1, GLYATL2, GSTO1, CYP20A1, CYP2S1, SULT1E1, CYP19A1, CYP21A2, AKR7A3, CYP26C1, SULT2A1, HS6ST2, CYP27B1, CYP26B1, GSTT1, AKR1A1, FMO1, UGT2B7, NAA20, UGT2A2, INMT, NNMT, GSTM2, AKR1C3, CYP2W1, NAT10, CHST11, CHST9, SULT1C3, GAL3ST4, CYP3A7, UGT2B15, UGT2B11, CYP7A1, GSTZ1, CYP4F2, CHST2, CYP2F1, GAL3ST1, HS3ST5, GSTK1, GAL3ST3, HS2ST1, CYP8B1, CYP1A1, GSR, SULT4A1, HS6ST3, CYP11B2, GSTM5, CYP4Z1, AKR1C4, UGT2A1, NDST1, AKR1C1, KCNAB1, GSTCD, CHST13, CYP7B1, CYP11A1, CYP2C8, UGT2A3, CHST10, SULT1C2, EPHX1, NAT9, ASPNAT, SULT1A2, NAA50, HS3ST4, UGT1A6, GPX4, CYP2R1, HS3ST3B1, SULT2B1, GSS, GPX5, CYP4F8, EPHX2, CHST5, UGT2B28, CYP3A4, GSTM1, KCNAB3, FMO2, GSTA3, KCNAB2, NAA40, FMO4, CYP26A1, SULT1A1, CYP2E1, CHST14, SULT6B1, HS3ST6, CYP17A1, CHST4, MGST1, UGT2B17, SULT1A4, AKR1B10, NAT8, CYP3A43, SLX1A-SULT1A3, CYP3A5, GSTA2, GSTP1, COMT, CHST6, UGT1A3, CYP2J2, MGST3, AKR1D1, GSTO2, GSTM3, GAL3ST2, GSTT2B, CHST8, CYP2A13, CYP51A1, CHST12

Compounds: Substrate-SH, Substrate-NH2, Substrate=O, Substrate-Aa, Substrate-CH3, Substrate-O-R, Substrate-Ac, Substrate-OH, Substrate-Gl, Substrate-SO3H, Substrate-SG, Xenobiotic substrate

This is the pathway: Metapathway biotransformation Phase I and II
Homo sapiens pathway, WikiPathways WP702
Classified as: phase II biotransformation pathway; cellular detoxification pathway; phase I biotransformation pathway via cytochrome P450; phase I biotransformation pathway

Biotransformation is the chemical modification (or modifications) made by an organism on a chemical compound. If this modification ends in mineral compounds like CO₂, NH4+, or H₂O, the biotransformation is called mineralisation.

Biotransformation means chemical alteration of chemicals such as nutrients, amino acids, toxins, and drugs in the body. It is also needed to render non-polar compounds polar so that they are not reabsorbed in renal tubules and are excreted. Biotransformation of xenobiotics can dominate toxicokinetics and the metabolites may reach higher concentrations in organisms than their parent compounds. Wikipedia

Proteins on this pathway have targeted assays available via the CPTAC Assay Portal

Diagram labels: Cytochrome P450; Flavin monooxygenases; N-acetyltransferases; Amino acid acyl transferases; Epoxide hydrolases; Sulfotransferases; Glucuronosyltransferases; Glutathione transferases; Aldo-keto reductases; Glutathione peroxidases; Methyltransferases; Glutathione reductase; Glutathione synthetase; Oxidation; Glutathione conjugation; Electrophiles; Amino acid conjugation; Sulfation; Nucleophiles; Acetylation; Reduction Hydrolysis; Glucuronidation; Methylation
Notes on components:
- CYP450: Protein family
References:
- Oppermann UC et al. (2000) Molecular and structural aspects of xenobiotic carbonyl metabolizing enzymes. Role of reductases and dehydrogenases in xenobiotic phase I reactions. Toxicology. PMID 10781873